Jejunal Proteins Secreted by db/db Mice or Insulin-Resistant Humans Impair the Insulin Signaling and Determine Insulin Resistance
Jejunal Proteins Secreted by db/db Mice or Insulin-Resistant Humans Impair the Insulin Signaling and Determine Insulin Resistance. Serenella Salinari, et al. PLoS One. 2013;8(2):e56258. PMC3577828, F6

Upon insulin binding insulin receptor activates, through insulin receptor substrate 1 (IRS1), phosphatidylinositol-3-kinase (PI3K), which results in Akt phosphorylation at 308Thr residue via Phosphatidylinositol 4,5-bisphosphate (PIP2) to Phosphatidylinositol 3,4,5-bisphosphate (PIP3) conversion followed by Akt and PDK1 recruitment to plasma membrane (not shown). A factor J present in duodenal-jejunal conditioned medium activates, possibly via the tuberous sclerosis complex TSC1-TSC2, the mammlian target of rapamycin complex 2 (mTORC2). mTORC2 also appears to be regulated by the PI3K pathway and phosphorylates Akt at 473Ser residue. Through TSC1-TSC2 and the GTPase Rheb, Akt activates mTORC1 and its direct substrate S6K1. Akt also inhibits GSK3. S6K1, mTORC1 and GSK3 phosphorylate serine residues on IRS1, thus attenuating insulin signalling. Hypothetical signalling is denoted by dotted lines.

Possible Homo sapiens genes, matched automatically to the figure's text: IRS1, TSC2, TSC1, RHEB
